MNXR166708: beta-D-glucopyranosyl abscisate glucohydrolase

Reaction: beta-D-glucose + H(+) + 2-cis-(+)-abscisate = beta-D-glucopyranosyl cis-(+)-abscisate + H2O
Mass and charge balanced.
Compounds:
- beta-D-glucose (MNXM1364060; chebi:15903), C6H12O6, charge 0, SMILES OC[C@H]1O[C@@H](O)[C@H](O)[C@@H](O)[C@@H]1O
- H(+) (MNXM1; mnx:PROTON), H, charge 1, SMILES [H+]
- 2-cis-(+)-abscisate (MNXM725931; chebi:37569), C15H19O4, charge -1, SMILES CC1=CC(=O)CC(C)(C)[C@@]1(O)/C=C/C(C)=C\C(=O)[O-]
- beta-D-glucopyranosyl cis-(+)-abscisate (MNXM2878; chebi:22151), C21H30O9, charge 0, SMILES CC1=CC(=O)CC(C)(C)[C@@]1(O)/C=C/C(C)=C\C(=O)O[C@@H]1O[C@H](CO)[C@@H](O)[C@H](O)[C@H]1O
- H2O (WATER; mnx:WATER), H2O, charge 0, SMILES [H]O[H]
EC numbers: 3.2.1.175 (beta-D-glucopyranosyl abscisate beta-glucosidase)

The same reaction in each source database:
- Rhea 31347: (+)-abscisic acid D-glucopyranosyl ester + H2O = 2-cis-(+)-abscisate + beta-D-glucose + H(+)
- ModelSEED rxn16570 (beta-D-glucopyranosyl abscisate glucohydrolase; ABA-GE hydrolase; ABA-beta-D-glucosidase; ABA-specific beta-glucosidase; AtBG1; R09723; beta-D-glucopyranosyl abscisate beta-glucosidase; beta-D-glucopyranosyl abscisate hydrolase): H2O + Abscisic acid glucose ester = H+ + beta-D-Glucose + (-)-ABA
- ModelSEED rxn21852 (AtBG1; ABA-GE hydrolase; ABA-beta-D-glucosidase; ABA-specific beta-glucosidase; RXN-11469.r; beta-D-glucopyranosyl abscisate beta-glucosidase; beta-D-glucopyranosyl abscisate glucohydrolase; beta-D-glucopyranosyl abscisate hydrolase): H2O + Abscisic acid glucose ester = H+ + beta-D-Glucose + (-)-ABA
